Relations of Homo sapiens HTR6 in PathBank, through Pathway Commons
The pairs below are inferred automatically from reactions and complexes. Any citations are for those, not for the pair itself.

HTR6 catalyses a step that precedes the step catalysed by AANAT; IDO1; INMT; KMO.